Reaction: 4 AH2 (MNXM1102421) + all-trans-4,4'-diapolycopene (MNXM1810) + 4 O2 (MNXM735438) = 4 A (MNXM35) + all-trans-4,4'-diapolycopene-4,4'-dial (MNXM4352) + 6 H2O (WATER)
Not balanced or not checked.
Compounds:
- AH2 (MNXM1102421; seedM:cpd11610)
- all-trans-4,4'-diapolycopene (MNXM1810; chebi:62449), C30H40, charge 0, SMILES CC(C)=C/C=C/C(C)=C/C=C/C(C)=C/C=C/C=C(C)/C=C/C=C(C)/C=C/C=C(C)C
- O2 (MNXM735438; chebi:15379), O2, charge 0, SMILES O=O
- A (MNXM35; chebi:13193), H4*, charge 0, SMILES [H][*]([H])([H])[H]
- all-trans-4,4'-diapolycopene-4,4'-dial (MNXM4352; chebi:62450), C30H36O2, charge 0, SMILES C/C(C=O)=C\C=C\C(C)=C\C=C\C(C)=C\C=C\C=C(C)\C=C\C=C(C)\C=C\C=C(/C)C=O
- H2O (WATER; mnx:WATER), H2O, charge 0, SMILES [H]O[H]

The same reaction in each source database:
- ModelSEED: 4 O2 + 4 AH2 + 4,4'-Diapolycopene = 6 H2O + 4 A + 4,4'-Diapolycopenedial

Names: 4,4'-diapolycopene,AH2:oxygen oxidoreductase (4,4'-hydroxylating); R09671; diapolycopene oxygenase
EC numbers: 1.14.99.44 (diapolycopene oxygenase)
Source identifiers: ModelSEED rxn16514
MetaNetX MNXR190322
